Organism: Homo sapiens
Source: CellTypist, cell subtype

Members (7):
- ADCYAP1, CPA3, CTAG2, KIT, PAGE5, SLC45A3, TRBV11-3

Category: Granulocytes